Text mining of the figure suggests these Homo sapiens genes: FGFR4, KRAS, PAK5, MAP3K9

Caption: Patient tumors are exome sequenced and treatment is stratified based upon the mutational profile of each individual. Treatment options include novel pharmacological compounds to specifically inhibit driver oncogenes, and/or targeting the main downstream hyper-activated pro-proliferative signaling pathway, for example inhibition of MEK.
Paper: Druggable Drivers of Lung Cancer. Shameem Fawdar, et al. Oncotarget. 2013 Sep;4(9):1334-1335. PMC3824536, F1
Pathway figure: Druggable Drivers of Lung Cancer
